Candidate Homo sapiens genes, from OCR of the figure and alias matching: GRK5, LRRK2, PINK1, GAK, FKBP5, AIMP2, PARP1, BAD, BID, BAX

Caption: Role of the JNK pathway in PDThis figure depicts the signaling networks underlying Parkinson’s disease, with emphasis on the JNK pathway and its contribution to neuronal apoptosis
Paper: c-Jun in neurodegeneration: A key transcriptional regulator with therapeutic implications. Faiz Ali Khan, et al. Mol Ther Nucleic Acids. 2026 Jun 16;37(2). PMC12996272, F5
Pathway figure: c-Jun in neurodegeneration: A key transcriptional regulator with therapeutic implications
